Text mining of the figure suggests these Homo sapiens genes: MAPK12, MAPK11, TIMP3, MAPK13, MAPK3, MAPK14, MAPK9, ADAM17, MAPK1, MAPK8, MAPK10

Caption: Model of TACE activation by MAPK signaling. Without MAPK signaling, cell surface TACE is primarily present as dimer and readily associates with TIMP3, possibly binding to the TACE dimer in a 2:2 ratio. TACE is therefore only partially active and its activity depends on the availability of TIMP3 (left). Upon p38 or ERK MAPK pathway activation, the cytoplasmic domain of TACE is phosphorylated, resulting in rapidly increased cell surface presentation (wider arrows), higher abundance of TACE monomers, and lower abundance of dimers. The lack of dimerization results in lower association of TACE with TIMP3 and the activation of TACE (right). The activity of TACE thus results from the dynamic balance between TACE dimers and monomers at the cell surface and the resulting differences in TIMP3 binding efficiency.
Paper: TACE Activation by MAPK-Mediated Regulation of Cell Surface Dimerization and TIMP3 Association. Pinglong Xu, et al. Sci Signal. ;5(222):ra34-ra34. PMC4254802, F7
Pathway figure: TACE activation by MAPK signaling
